Pathway: putrescine biosynthesis via agmatine pathway
Organism: Stutzerimonas stutzeri (strain A1501) (Pseudomonas stutzeri)

Class: Amine and polyamine biosynthesis

Sub-pathway: N-carbamoylputrescine from agmatine
Step 1 of 1: Agmatine deiminase, gene aguA (PST_0060), UniProt A4VFL7, EC 3.5.3.12
  agmatine + H2O = N-carbamoylputrescine + NH4(+) [RHEA:18037]
  Evidence for the pathway: by sequence model
